HSD17B1 (17-beta-hydroxysteroid dehydrogenase type 1, P14061), Homo sapiens
============================================================

Lipid metabolism enzyme curated in SwissLipids (SLP:000001218). Curated reactions: 1.

1. estrone + NADH + H(+) => 17beta-estradiol + NAD(+) (RHEA:24614)